isochorismatase (Isochorismatase, entB, UniProt P0ADI4)

Organism: Escherichia coli K-12
EC: 6.3.2.14; 3.3.2.1

Function:
Involved in isochorismatase activity. Required for production of 2,3-DHB. Also serves as an aryl carrier protein and plays a role in enterobactin assembly.

Reactions catalysed:
Water + isochorismate => Pyruvic acid + (2S,3S)-2,3-dihydroxy-2,3-dihydrobenzoate